# paqr7b, progestin and adipoQ receptor family member VII, b (Danio rerio)

Lipid-related gene in the LIPID MAPS Proteome Database (LMP011620). Gene ID 368256. UniProt Q801G2.

Synonyms: mpra; paqr7
Alternate names: membrane progestin receptor alpha-B; mPR alpha; membrane progestin receptor alpha
Function: Steroid membrane receptor. Signals upon progestin binding, resulting in rapid activation of MAPK and down-regulation of adenylyl cyclase activity. Interacts with steroids with varying degrees of affinity, showing specificity for activation by the maturation-inducing steroid (MIS) 4-pregnen-17,20beta-diol-3-one (17,20beta-DHP). Capable of mediating progestin-induced oocyte maturation. {ECO:0000269 PubMed:12574519, ECO:0000269 PubMed:16899559}.
Similarity: Belongs to the ADIPOR family. {ECO:0000305}.
Subcellular Location: Cell membrane {ECO:0000269 PubMed:16899559}; Multi-pass membrane protein {ECO:0000269 PubMed:16899559}.
GO function: steroid binding (IDA); steroid hormone receptor activity (IDA)
GO process: activation of MAPK activity (IDA); multicellular organismal development (IEA); negative regulation of adenylate cyclase activity (IDA); oocyte maturation (IMP); response to steroid hormone (IDA); signal transduction (IDA); steroid hormone mediated signaling pathway (IDA)
GO component: integral component of membrane (IEA); plasma membrane (IDA)
Domains: AdipoR/Haemolysin-III-related